Organism: Pyrococcus horikoshii (strain ATCC 700860 / DSM 12428 / JCM 9974 / NBRC 100139 / OT-3)

Sub-pathway: AMP from IMP
Step 1 of 2: Adenylosuccinate synthetase, gene purA (PH0438), UniProt O58187, EC 6.3.4.4
  IMP + L-aspartate + GTP = N(6)-(1,2-dicarboxyethyl)-AMP + GDP + phosphate + 2 H(+) [RHEA:15753]
  Cofactors: Mg(2+)
  Location: Cytoplasm
  Evidence for the pathway: by sequence model
Step 2 of 2: Adenylosuccinate lyase, gene purB (PH0852), UniProt O58582, EC 4.3.2.2
  N(6)-(1,2-dicarboxyethyl)-AMP => fumarate + AMP [RHEA:16853]
  (2S)-2-[5-amino-1-(5-phospho-beta-D-ribosyl)imidazole-4-carboxamido]succinate => 5-amino-1-(5-phospho-beta-D-ribosyl)imidazole-4-carboxamide + fumarate [RHEA:23920]
  Function: Catalyzes two reactions in de novo purine nucleotide biosynthesis. Catalyzes the breakdown of 5-aminoimidazole- (N-succinylocarboxamide) ribotide (SAICAR or 2-[5-amino-1-(5-phospho-beta-D-ribosyl)imidazole-4-carboxamido]succinate) to 5-aminoimidazole-4-carboxamide ribotide (AICAR or 5-amino-1-(5-phospho-beta-D-ribosyl)imidazole-4-carboxamide) and fumarate, and of adenylosuccinate (ADS or N(6)-(1,2-dicarboxyethyl)-AMP) to adenosine monophosphate (AMP) and fumarate.

Pathway: AMP biosynthesis via de novo pathway (purine metabolism) in Pyrococcus horikoshii (strain ATCC 700860 / DSM 12428 / JCM 9974 / NBRC 100139 / OT-3).
